One subsystem of OptFlux repository model iMA871, a genome-scale metabolic model of an organism that the file does not name: 10 reactions and 8 genes.

1. Glycerol kinase, EC 2.7.1.30
   ATP_C10H16N5O13P3 + Glycerol_C3H8O3 -> Glycerol 3-phosphate + ADP_C10H15N5O10P2  (cytoplasm)
   Genes: g45434

2. Glycerol 3-phosphate dehydrogenase (FAD dependent) (FAD-dependent sn-glycerol-3-phosphate dehydrogenase), EC 1.1.99.5
   Glycerol 3-phosphate [cytoplasm] + FAD_C27H33N9O15P2 [mitochondria] -> Glycerone phosphate_C3H7O6P [cytoplasm] + FADH2_C27H35N9O15P2 [mitochondria]
   Genes: g55910

3. Glycerol 3-phosphate dehydrogenase (NAD+ dependent), EC 1.1.1.8
   NADH_C21H29N7O14P2 + Glycerone phosphate_C3H7O6P -> Glycerol 3-phosphate + NAD(+)_C21H27N7O14P2  (cytoplasm)
   Genes: g48886

4. Glycerol 3-phosphate phosphatase, EC 3.1.3.21
   H2O_H2O + Glycerol 3-phosphate -> Orthophosphate_H3O4P + Glycerol_C3H8O3  (cytoplasm)
   Genes: g176581

5. Alcohol oxidase, EC 1.1.3.13
   Oxygen_O2 + Glycerol_C3H8O3 -> Hydrogen peroxide_H2O2 + Glycerone (DHA/dihydroxyacetone)  (cytoplasm)
   Genes: g56311 or g42956

6. Glycerone kinase, EC 2.7.1.29
   ATP_C10H16N5O13P3 + Glycerone (DHA/dihydroxyacetone) -> Glycerone phosphate_C3H7O6P + ADP_C10H15N5O10P2  (cytoplasm)
   Genes: g56628

7. Glycerol dehydrogenase  (NADP+), EC 1.1.1.72
   NADP(+)_C21H28N7O17P3 + Glycerol_C3H8O3 -> NADPH_C21H30N7O17P3 + Glycerone (DHA/dihydroxyacetone)  (cytoplasm)
   Genes: g196413

8. Glycerol dehydrogenase, EC 1.1.1.72
   NADPH_C21H30N7O17P3 + D-Glyceraldehyde_C3H6O3 -> NADP(+)_C21H28N7O17P3 + Glycerol_C3H8O3  (cytoplasm)
   Genes: g196413

9. Glycerol dehydrogenase, EC 1.1.1.6
   NAD(+)_C21H27N7O14P2 + Glycerol_C3H8O3 -> NADH_C21H29N7O14P2 + Glycerone (DHA/dihydroxyacetone)  (cytoplasm)
   Genes: g196413

10. Alcohol oxidase, EC 1.1.3.13
   Oxygen_O2 + Glycerol_C3H8O3 -> Hydrogen peroxide_H2O2 + D-Glyceraldehyde_C3H6O3  (cytoplasm)
   Genes: g56311 or g42956

Subsystem: Glycerol metabolism